Curated chemical-gene interactions, Comparative Toxicogenomics Database
Organism: Mus musculus

Interactions in context:
- the compound inhibits the reaction [Ovalbumin results in increased expression of IFNG protein] (PMID 28344896)
- the compound promotes the reaction [Ovalbumin results in increased expression of IL2 protein] (PMID 28344896)
- the compound promotes the reaction [Ovalbumin results in increased expression of IL4 protein] (PMID 28344896)

Compound: trans-phytol (MeSH C494251)
